Organism: Escherichia coli O6:H1 (strain CFT073 / ATCC 700928 / UPEC)

Sub-pathway: glycerone phosphate from L-rhamnose
Step 1 of 3: L-rhamnose isomerase, gene rhaA (c4852), UniProt Q8FBE0, EC 5.3.1.14
  L-rhamnopyranose = L-rhamnulose [RHEA:23160]
  Cofactors: Mn(2+)
  Location: Cytoplasm
  Evidence for the pathway: by sequence model
Step 2 of 3: Rhamnulokinase, gene rhaB (c4853), UniProt Q8FBD9, EC 2.7.1.5
  L-rhamnulose + ATP = L-rhamnulose 1-phosphate + ADP + H(+) [RHEA:20117]
  Cofactors: Mg(2+)
  Function: Involved in the catabolism of L-rhamnose (6-deoxy-L-mannose). Catalyzes the transfer of the gamma-phosphate group from ATP to the 1-hydroxyl group of L-rhamnulose to yield L-rhamnulose 1-phosphate.
  Evidence for the pathway: by sequence model
Step 3 of 3: Rhamnulose-1-phosphate aldolase, gene rhaD (c4851), UniProt Q8FBE1, EC 4.1.2.19
  L-rhamnulose 1-phosphate = (S)-lactaldehyde + dihydroxyacetone phosphate [RHEA:19689]
  Cofactors: Zn(2+)
  Location: Cytoplasm
  Function: Catalyzes the reversible cleavage of L-rhamnulose-1-phosphate to dihydroxyacetone phosphate (DHAP) and L-lactaldehyde.
  Evidence for the pathway: by sequence model

Pathway: L-rhamnose degradation (carbohydrate degradation) in Escherichia coli O6:H1 (strain CFT073 / ATCC 700928 / UPEC).
